Regulon: BSU_misc_RNA_11 regulon
Species: Bacillus subtilis subsp. subtilis str. 168
Database: Abasy Atlas
Regulator gene: miscRNA

Repressed targets (2):
- ylmB (BSU15350), N-formyl-4-amino-5-aminomethyl-2- methylpyrimidine deformylase: weak evidence
- thiT (BSU30990), thiamine transporter ThiT: weak evidence

Targets with no stated sign (12):
- tenI (BSU11660), regulatory protein TenI: weak evidence
- thiS (BSU11680), sulfur carrier protein ThiS: weak evidence
- tenA (BSU11650), thiaminase: weak evidence
- ykoE (BSU13230), thiamine transporter, permease component: weak evidence
- ykoD (BSU13220), thiamine ABC transporter (ATP-binding subunit): weak evidence
- thiO (BSU11670), glycine oxidase: weak evidence
- thiC (BSU08790), phosphomethylpyrimidine synthase: weak evidence
- ykoF (BSU13240), thiamine-binding protein (oxidation stress protein): weak evidence
- thiG (BSU11690), thiazole synthase: weak evidence
- thiF (BSU11700), sulfur carrier protein ThiS adenylyltransferase: weak evidence
- ykoC (BSU13210), thiamine transporter, transmembrane T component: weak evidence
- thiD (BSU11710), pyridoxine kinase: weak evidence
